rhot2 (ZFIN:ZDB-GENE-051120-96)
GO-CAM causal activity model. Organism: Danio rerio.

Other statements:
- rhot2 (located in mitochondrion) [direct assay: PMID 26482085]